Caption: Carotenoid metabolic pathway. CrtY, lycopene cyclase; CrtW, β-carotene ketolase from bacteria; CrtO/BKT, β-carotene ketolase from algae; CrtZ, β-carotene hydroxylase from bacteria; ZEP, zeaxanthin epoxidase; VDE, violaxanthin de-epoxidase
Paper: Effects of high light exposure and heterologous expression of β-carotene ketolase on the metabolism of carotenoids in Chlamydomonas reinhardtii
. Rui Mei, et al. Front Bioeng Biotechnol. 2025;13(NA). PMC11938120, F1
Pathway figure: Carotenoid metabolic pathway
